Possible Homo sapiens genes, matched automatically to the figure's text: SYK, CARD9, PLCG2, NLRP3, MALT1, IL16, IL1B, BCL10

Caption: Schematic of immune signaling cascades triggered by Cryptococcus neoformans recognition. (a) Dectin-1 signaling pathway. Dectin-1 can induce both Syk-dependent and Raf (Syk-independent) pathways. Dectin-1 can activate macrophages through the Syk pathway, triggering phagocytosis; following phagocytosis, Dectin-1 activation, coupled to ROS production, contributes to inflammasome activation or fungal killing and activates the transcription factor NF-κB through CARD9, triggering inflammatory cytokine production. The Raf-1 (Syk-independent) pathway enhances NF-κB and inflammatory cytokines. (b) Inflammasome pathway. The Syk-dependent pathway requires combination of two signals. The first signal, which can be mediated by TLR activation, together with a second signal, such as ROS production and/or lysosomal damage, induces the oligomerization of the NLRP3 complex, activation of caspase 1, and production of IL-1β. Abbreviations: ASC, apoptosis-associated speck-like protein containing a C-terminal CARD; Bcl10, B cell leukemia/lymphoma 10; CARD9, caspase recruitment domain–containing protein 9; CLR, C-type lectin receptor; IL, interleukin; MALT-1, mucosa-associated lymphoid tissue 1; NF-κB, nuclear factor κ-light-chain enhancer of activated B cells; NLRP3, Nod-like receptor family, pyrin domain–containing 3; PLCγ2, phospholipase Cγ2; ROS, reactive oxygen species; Syk, spleen tyrosine kinase; TLR, Toll-like receptor; TNF-α, tumor necrosis factor α
Paper: The Intracellular Life of Cryptococcus neoformans. Carolina Coelho, et al. Annu Rev Pathol. ;9:219-238. PMC5127716, Figure 4
Pathway figure: Immune signaling cascades triggered by Cryptococcus neoformans recognition
